# AcnR regulon

Organism: Corynebacterium kroppenstedtii DSM 44385
Source: RegPrecise 3
Regulator type: Transcription factor
Regulation mode: repressor
Size: 2 genes in 1 operons
Method: comparative genomics reconstruction; positions are relative to the first gene's start codon

Regulated operons:
Operon acnA-acnR
  Site: CAGTACGTCTGTACTG at -216 (score 5.7)
  acnA (ckrop_0938): Aconitate hydratase (EC 4.2.1.3)
  acnR (ckrop_0939): Aconitase gene transcriptional regulator AcnR, TetR family

Biological process: Tricarboxylic acid cycle
Effector: Citrate
Regulator family: TetR
Regulator locus tag: ckrop_0939
Regulog: AcnR - Corynebacteriaceae
